(E)-sinapate + UDP-alpha-D-glucose = 4-O-(beta-D-glucosyl)-trans-sinapate + UDP + H(+)
Rhea reaction RHEA:57456

Left side:
- (E)-sinapate [trans-sinapate]: CHEBI:30023; formula C11H11O5, charge -1; SMILES COc1cc(/C=C/C(=O)[O-])cc(OC)c1O
- UDP-alpha-D-glucose [UDP-α-D-glucose(2−)]: CHEBI:58885; formula C15H22N2O17P2, charge -2; SMILES O=c1ccn([C@@H]2O[C@H](COP(=O)([O-])OP(=O)([O-])O[C@H]3O[C@H](CO)[C@@H](O)[C@H](O)[C@H]3O)[C@@H](O)[C@H]2O)c(=O)[nH]1
Right side:
- 4-O-(beta-D-glucosyl)-trans-sinapate [4-O-β-D-glucosyl-trans-sinapate]: CHEBI:141763; formula C17H21O10, charge -1; SMILES COc1cc(/C=C/C(=O)[O-])cc(OC)c1O[C@@H]1O[C@H](CO)[C@@H](O)[C@H](O)[C@H]1O
- UDP [UDP(3−)]: CHEBI:58223; formula C9H11N2O12P2, charge -3; SMILES O=c1ccn([C@@H]2O[C@H](COP(=O)([O-])OP(=O)([O-])[O-])[C@@H](O)[C@H]2O)c(=O)[nH]1
- H(+) [hydron]: CHEBI:15378; formula H, charge 1; SMILES [H+]
Reaction SMILES (left to right): COC1=CC(/C=C/C(=O)[O-])=CC(OC)=C1O.O=C1C=CN([C@@H]2O[C@H](COP(=O)([O-])OP(=O)([O-])O[C@H]3O[C@H](CO)[C@@H](O)[C@H](O)[C@H]3O)[C@@H](O)[C@H]2O)C(=O)N1>>COC1=CC(/C=C/C(=O)[O-])=CC(OC)=C1O[C@@H]1O[C@H](CO)[C@@H](O)[C@H](O)[C@H]1O.O=C1C=CN([C@@H]2O[C@H](COP(=O)([O-])OP(=O)([O-])[O-])[C@@H](O)[C@H]2O)C(=O)N1.[H+]
Status: approved, chemically balanced.

Enzymes curated in Swiss-Prot (2 proteins, 1 organisms):
- Arabidopsis thaliana (Mouse-ear cress): UGT72E3, UDP-glycosyltransferase 72E3 (O81498; experimental; PMID:11042211, PMID:15907484); UGT72E2, UDP-glycosyltransferase 72E2 (Q9LVR1; experimental; PMID:11042211)

Literature: PMID:11042211
